thiamine diphosphate salvage I

Organisms with evidence: Escherichia coli str. K-12 substr. MG1655, Bacillus subtilis subsp. subtilis str. 168
Source: MetaCyc

Identifier: PWY-6896
Synonyms: thiamin salvage I
Pathway class: Thiamine Diphosphate Salvage
Expected taxonomic range: Gammaproteobacteria

Reaction steps:
1. thiamine + ATP => H+ + thiamine phosphate + ADP (EC 2.7.1.89; THIKIN-RXN)
   enzyme: thiamine kinase [Escherichia coli], encoded by thiK (b1106); cofactors: Mg2+; activated by ammonium, K+; located in cytosol
2. thiamine phosphate + ATP => thiamine diphosphate + ADP (EC 2.7.4.16; THI-P-KIN-RXN)
   enzyme: thiamine-monophosphate kinase [Bacillus subtilis], encoded by thiL (BSU05900)
   enzyme: thiamine monophosphate kinase [Escherichia coli], encoded by thiL (b0417); cofactors: Mg2+; activated by Rb+ (allosteric), ammonium, K+; inhibited by ADP, AMP (noncompetitive), pyrithiamine phosphate (competitive), diphosphate, EDTA, N-ethylmaleimide, p-chloromercuribenzoate; located in cytosol

Genes (2): thiK, thiL
